MNXR110106: ATP-dependent ferredoxin:protochlorophyllide-a 7,8-oxidoreductase

Reaction: chlorophyllide a (MNXM1108183) + an oxidized ferredoxin [iron-sulfur] cluster (MNXM178) + 2 ADP (MNXM40333) + 2 phosphate (MNXM9) = a reduced ferredoxin [iron-sulfur] cluster (MNXM169) + 2 ATP (MNXM3) + protochlorophyllide (MNXM738915) + 2 H2O (WATER)
Not balanced or not checked.
Compounds:
- chlorophyllide a (MNXM1108183; chebi:16900), C35H34MgN4O5, charge 0, SMILES C=CC1=C2C=C3C(C)=C(CC)C4=[N+]3[Mg-2]35N2C(=C1C)C=C1[C@@H](C)[C@H](CCC(=O)O)C(=[N+]13)C1=C2C(=C(C)C(=C4)N25)C(=O)[C@@H]1C(=O)OC
- an oxidized ferredoxin [iron-sulfur] cluster (MNXM178; metacycM:Oxidized-ferredoxins), Fe2S2*8, charge 2, SMILES [*][*][Fe+3]1([*][*])[S-2][Fe+3]([*][*])([*][*])[S-2]1
- ADP (MNXM40333; chebi:456216), C10H12N5O10P2, charge -3, SMILES NC1=NC=NC2=C1N=CN2[C@@H]1O[C@H](COP(=O)([O-])OP(=O)([O-])[O-])[C@@H](O)[C@H]1O
- phosphate (MNXM9; chebi:43474), HO4P, charge -2, SMILES [H]OP(=O)([O-])[O-]
- a reduced ferredoxin [iron-sulfur] cluster (MNXM169; metacycM:Reduced-ferredoxins), Fe2S2*8, charge 1, SMILES [*][*][Fe+2]1([*][*])[S-2][Fe+3]([*][*])([*][*])[S-2]1
- ATP (MNXM3; chebi:30616), C10H12N5O13P3, charge -4, SMILES NC1=NC=NC2=C1N=CN2[C@@H]1O[C@H](COP(=O)([O-])OP(=O)([O-])OP(=O)([O-])[O-])[C@@H](O)[C@H]1O
- protochlorophyllide (MNXM738915; chebi:16673), C35H32MgN4O5, charge 0, SMILES C=CC1=C(C)C2=CC3=[N+]4C(=C5C6=C(C(=O)[C@@H]5C(=O)OC)C(C)=C5C=C7C(CC)=C(C)C8=[N+]7[Mg-2]4(N2C1=C8)N56)C(CCC(=O)O)=C3C
- H2O (WATER; mnx:WATER), H2O, charge 0, SMILES [H]O[H]
EC numbers: 1.3.7.7 (ferredoxin:protochlorophyllide reductase (ATP-dependent))

The same reaction in each source database:
- KEGG R06282 (ATP-dependent ferredoxin:protochlorophyllide-a 7,8-oxidoreductase): Chlorophyllide + Oxidized ferredoxin + 2 ADP + 2 Orthophosphate <=> Protochlorophyllide + Reduced ferredoxin + 2 ATP + 2 H2O
